Organism: Pseudomonas aeruginosa PAO1
Location: Cytoplasmic
General function: regulation of transcription, DNA-templated
Specific function: sequence-specific DNA binding transcription factor activity

Gene Ontology
Function: sequence-specific DNA binding transcription factor activity
Process: regulation of transcription, DNA-templated

Protein: probable transcriptional regulator (PA3995)